# Motor Neuron Disease, Lower
Organism: Homo sapiens
Source: DisGeNet, disease

Members (4):
1. PNPLA6, PRDX3, SOD1, VIM